# gacS regulon

Organism: Pseudomonas aeruginosa PAO1
Source: Abasy Atlas

Activated targets (1):
- gacA (PA2586), response regulator GacA: strong evidence

Regulator gene: PA0928, sensor/response regulator hybrid protein
